Zur regulon
Brachybacterium faecium DSM 4810, RegPrecise 3

Biological process: Zinc homeostasis
Effector: Zinc ion, (Zn2+)
Regulator family: FUR
Regulator locus tag: Bfae_17110
Regulog: Zur - Actinobacteria
Regulator type: Transcription factor
Regulation mode: repressor
Size: 5 genes in 2 operons
Method: comparative genomics reconstruction; positions are relative to the first gene's start codon

Regulated operons:
- znuA-znuC-znuB-zur. Site: TGGTGAGAATGATTGTCATGT at -8 (score 4.8). Genes: znuA (Bfae_17080): Zinc ABC transporter, periplasmic-binding protein ZnuA; znuC (Bfae_17090): Zinc ABC transporter, ATP-binding protein ZnuC; znuB (Bfae_17100): Zinc ABC transporter, inner membrane permease protein ZnuB; zur (Bfae_17110): Zinc uptake regulation protein Zur.
- SCO0472. Sites: AGATGCGAACGATTATCAGTA at -62 (score 4.7); TGATGAGAACGGTTTTCATGA at -17 (score 5.4). Genes: SCO0472 (Bfae_30770): WD40/YVTN repeat-like-containing domain.
